Caption: Chloroplast proteostasis-associated retrograde signaling pathways. Inactivation of FtsH2 results in the accumulation of damaged proteins in the chloroplasts of var2-ko. This defect causes enhanced levels of ROS and a change in redox status in the chloroplasts, further impairing the overall proteostasis. The dysfunctional chloroplasts then readjust chloroplast proteostasis, most likely via RS, leading to the accumulation of proteins involved in PQC and ROS detoxification. The reinforced problem in proteostasis appears to also increase the cellular SA content via the chloroplast ICS pathway in the absence of transcriptional induction of genes involved in SA synthesis. SA then rapidly induces SRGs.
Paper: Chloroplast protein homeostasis is coupled with retrograde signaling. Vivek Dogra, et al. Plant Signal Behav. 2019;14(11):1656037. PMC6804725, F1
Pathway figure: Chloroplast proteostasis-associated retrograde signaling pathways
